Lipase 2 (TGL2, YDR058C, UniProt P54857); also called Triacylglycerol lipase 2 (part 2 of 2)

Organism: Saccharomyces cerevisiae S288C

Reactions:
TG(16:0/16:0/18:0) + water => hydron + Fatty Acid + DG(16:0/18:0/0:0)
TG(10:0/12:0/29:0) + water => hydron + Fatty Acid + DG(10:0/12:0/0:0)
TG(10:0/14:0/27:0) + water => hydron + Fatty Acid + DG(10:0/14:0/0:0)
TG(10:0/15:0/26:0) + water => hydron + Fatty Acid + DG(10:0/26:0/0:0)
TG(10:0/16:0/25:0) + water => hydron + Fatty Acid + DG(10:0/25:0/0:0)
TG(12:0/12:0/27:0) + water => hydron + Fatty Acid + DG(12:0/12:0/0:0)
TG(12:0/14:0/25:0) + water => hydron + Fatty Acid + DG(12:0/14:0/0:0)
TG(12:0/15:0/24:0) + water => hydron + Fatty Acid + DG(12:0/24:0/0:0)
TG(14:0/15:0/22:0) + water => hydron + Fatty Acid + DG(14:0/22:0/0:0)
TG(15:0/16:0/20:0) + water => hydron + Fatty Acid + DG(15:0/20:0/0:0)
TG(15:0/18:0/18:0) + water => hydron + Fatty Acid + DG(15:0/18:0/0:0)
TG(10:0/12:0/30:0) + water => hydron + Fatty Acid + DG(10:0/30:0/0:0)
TG(10:0/14:0/28:0) + water => hydron + Fatty Acid + DG(10:0/28:0/0:0)
TG(10:0/15:0/27:0) + water => hydron + Fatty Acid + DG(10:0/15:0/0:0)
TG(10:0/16:0/26:0) + water => hydron + Fatty Acid + DG(10:0/26:0/0:0)
TG(10:0/18:0/24:0) + water => hydron + Fatty Acid + DG(10:0/24:0/0:0)
TG(10:0/20:0/22:0) + water => hydron + Fatty Acid + DG(10:0/22:0/0:0)
TG(12:0/12:0/28:0) + water => hydron + Fatty Acid + DG(12:0/28:0/0:0)
TG(12:0/14:0/26:0) + water => hydron + Fatty Acid + DG(12:0/26:0/0:0)
TG(12:0/15:0/25:0) + water => hydron + Fatty Acid + DG(12:0/15:0/0:0)
TG(12:0/16:0/24:0) + water => hydron + Fatty Acid + DG(12:0/24:0/0:0)
TG(12:0/18:0/22:0) + water => hydron + Fatty Acid + DG(12:0/22:0/0:0)
TG(12:0/20:0/20:0) + water => hydron + Fatty Acid + DG(12:0/20:0/0:0)
TG(14:0/14:0/24:0) + water => hydron + Fatty Acid + DG(14:0/24:0/0:0)
TG(14:0/16:0/22:0) + water => hydron + Fatty Acid + DG(14:0/22:0/0:0)
TG(14:0/18:0/20:0) + water => hydron + Fatty Acid + DG(14:0/20:0/0:0)
TG(15:0/15:0/22:0) + water => hydron + Fatty Acid + DG(15:0/22:0/0:0)
TG(16:0/16:0/20:0) + water => hydron + Fatty Acid + DG(16:0/20:0/0:0)
TG(16:0/18:0/18:0) + water => hydron + Fatty Acid + DG(16:0/18:0/0:0)
TG(10:0/14:0/29:0) + water => hydron + Fatty Acid + DG(10:0/14:0/0:0)
TG(10:0/15:0/28:0) + water => hydron + Fatty Acid + DG(10:0/28:0/0:0)
TG(10:0/16:0/27:0) + water => hydron + Fatty Acid + DG(10:0/16:0/0:0)
TG(10:0/18:0/25:0) + water => hydron + Fatty Acid + DG(10:0/25:0/0:0)
TG(12:0/12:0/29:0) + water => hydron + Fatty Acid + DG(12:0/12:0/0:0)
TG(12:0/14:0/27:0) + water => hydron + Fatty Acid + DG(12:0/14:0/0:0)
TG(12:0/15:0/26:0) + water => hydron + Fatty Acid + DG(12:0/26:0/0:0)
TG(12:0/16:0/25:0) + water => hydron + Fatty Acid + DG(12:0/16:0/0:0)
TG(14:0/14:0/25:0) + water => hydron + Fatty Acid + DG(14:0/14:0/0:0)
TG(14:0/15:0/24:0) + water => hydron + Fatty Acid + DG(14:0/24:0/0:0)
TG(15:0/16:0/22:0) + water => hydron + Fatty Acid + DG(15:0/22:0/0:0)
TG(15:0/18:0/20:0) + water => hydron + Fatty Acid + DG(15:0/20:0/0:0)
TG(10:0/14:0/30:0) + water => hydron + Fatty Acid + DG(10:0/30:0/0:0)
TG(10:0/15:0/29:0) + water => hydron + Fatty Acid + DG(10:0/15:0/0:0)
TG(10:0/16:0/28:0) + water => hydron + Fatty Acid + DG(10:0/28:0/0:0)
TG(10:0/18:0/26:0) + water => hydron + Fatty Acid + DG(10:0/26:0/0:0)
TG(10:0/20:0/24:0) + water => hydron + Fatty Acid + DG(10:0/24:0/0:0)
TG(10:0/22:0/22:0) + water => hydron + Fatty Acid + DG(10:0/22:0/0:0)
TG(12:0/12:0/30:0) + water => hydron + Fatty Acid + DG(12:0/30:0/0:0)
TG(12:0/14:0/28:0) + water => hydron + Fatty Acid + DG(12:0/28:0/0:0)
TG(12:0/15:0/27:0) + water => hydron + Fatty Acid + DG(12:0/15:0/0:0)
TG(12:0/16:0/26:0) + water => hydron + Fatty Acid + DG(12:0/26:0/0:0)
TG(12:0/18:0/24:0) + water => hydron + Fatty Acid + DG(12:0/24:0/0:0)
TG(12:0/20:0/22:0) + water => hydron + Fatty Acid + DG(12:0/22:0/0:0)
TG(14:0/14:0/26:0) + water => hydron + Fatty Acid + DG(14:0/26:0/0:0)
TG(14:0/15:0/25:0) + water => hydron + Fatty Acid + DG(14:0/15:0/0:0)
TG(14:0/16:0/24:0) + water => hydron + Fatty Acid + DG(14:0/24:0/0:0)
TG(14:0/18:0/22:0) + water => hydron + Fatty Acid + DG(14:0/22:0/0:0)
TG(14:0/20:0/20:0) + water => hydron + Fatty Acid + DG(14:0/20:0/0:0)
TG(15:0/15:0/24:0) + water => hydron + Fatty Acid + DG(15:0/24:0/0:0)
TG(16:0/16:0/22:0) + water => hydron + Fatty Acid + DG(16:0/22:0/0:0)
TG(16:0/18:0/20:0) + water => hydron + Fatty Acid + DG(16:0/20:0/0:0)
TG(18:0/18:0/18:0) + water => hydron + Fatty Acid + DG(18:0/18:0/0:0)
TG(10:0/15:0/30:0) + water => hydron + Fatty Acid + DG(10:0/30:0/0:0)
TG(10:0/16:0/29:0) + water => hydron + Fatty Acid + DG(10:0/16:0/0:0)
TG(10:0/18:0/27:0) + water => hydron + Fatty Acid + DG(10:0/18:0/0:0)
TG(10:0/20:0/25:0) + water => hydron + Fatty Acid + DG(10:0/25:0/0:0)
TG(12:0/14:0/29:0) + water => hydron + Fatty Acid + DG(12:0/14:0/0:0)
TG(12:0/15:0/28:0) + water => hydron + Fatty Acid + DG(12:0/28:0/0:0)
TG(12:0/16:0/27:0) + water => hydron + Fatty Acid + DG(12:0/16:0/0:0)
TG(12:0/18:0/25:0) + water => hydron + Fatty Acid + DG(12:0/18:0/0:0)
TG(14:0/14:0/27:0) + water => hydron + Fatty Acid + DG(14:0/14:0/0:0)
TG(14:0/15:0/26:0) + water => hydron + Fatty Acid + DG(14:0/26:0/0:0)
TG(14:0/16:0/25:0) + water => hydron + Fatty Acid + DG(14:0/16:0/0:0)
TG(15:0/15:0/25:0) + water => hydron + Fatty Acid + DG(15:0/25:0/0:0)
TG(15:0/16:0/24:0) + water => hydron + Fatty Acid + DG(15:0/24:0/0:0)
TG(15:0/18:0/22:0) + water => hydron + Fatty Acid + DG(15:0/22:0/0:0)
TG(15:0/20:0/20:0) + water => hydron + Fatty Acid + DG(15:0/20:0/0:0)
TG(10:0/16:0/30:0) + water => hydron + Fatty Acid + DG(10:0/30:0/0:0)
TG(10:0/18:0/28:0) + water => hydron + Fatty Acid + DG(10:0/28:0/0:0)
TG(10:0/20:0/26:0) + water => hydron + Fatty Acid + DG(10:0/26:0/0:0)
TG(10:0/22:0/24:0) + water => hydron + Fatty Acid + DG(10:0/24:0/0:0)
TG(12:0/14:0/30:0) + water => hydron + Fatty Acid + DG(12:0/30:0/0:0)
TG(12:0/15:0/29:0) + water => hydron + Fatty Acid + DG(12:0/15:0/0:0)
TG(12:0/16:0/28:0) + water => hydron + Fatty Acid + DG(12:0/28:0/0:0)
TG(12:0/18:0/26:0) + water => hydron + Fatty Acid + DG(12:0/26:0/0:0)
TG(12:0/20:0/24:0) + water => hydron + Fatty Acid + DG(12:0/24:0/0:0)
TG(12:0/22:0/22:0) + water => hydron + Fatty Acid + DG(12:0/22:0/0:0)
TG(14:0/14:0/28:0) + water => hydron + Fatty Acid + DG(14:0/28:0/0:0)
TG(14:0/15:0/27:0) + water => hydron + Fatty Acid + DG(14:0/15:0/0:0)
TG(14:0/16:0/26:0) + water => hydron + Fatty Acid + DG(14:0/26:0/0:0)
TG(14:0/18:0/24:0) + water => hydron + Fatty Acid + DG(14:0/24:0/0:0)
TG(14:0/20:0/22:0) + water => hydron + Fatty Acid + DG(14:0/22:0/0:0)
TG(15:0/15:0/26:0) + water => hydron + Fatty Acid + DG(15:0/26:0/0:0)
TG(15:0/16:0/25:0) + water => hydron + Fatty Acid + DG(15:0/25:0/0:0)
TG(16:0/16:0/24:0) + water => hydron + Fatty Acid + DG(16:0/24:0/0:0)
TG(16:0/18:0/22:0) + water => hydron + Fatty Acid + DG(16:0/22:0/0:0)
TG(16:0/20:0/20:0) + water => hydron + Fatty Acid + DG(16:0/20:0/0:0)
TG(18:0/18:0/20:0) + water => hydron + Fatty Acid + DG(18:0/20:0/0:0)
TG(10:0/18:0/29:0) + water => hydron + Fatty Acid + DG(10:0/18:0/0:0)
TG(10:0/20:0/27:0) + water => hydron + Fatty Acid + DG(10:0/20:0/0:0)
TG(10:0/22:0/25:0) + water => hydron + Fatty Acid + DG(10:0/25:0/0:0)
TG(12:0/15:0/30:0) + water => hydron + Fatty Acid + DG(12:0/30:0/0:0)
TG(12:0/16:0/29:0) + water => hydron + Fatty Acid + DG(12:0/16:0/0:0)
TG(12:0/18:0/27:0) + water => hydron + Fatty Acid + DG(12:0/18:0/0:0)
TG(12:0/20:0/25:0) + water => hydron + Fatty Acid + DG(12:0/20:0/0:0)
TG(14:0/14:0/29:0) + water => hydron + Fatty Acid + DG(14:0/14:0/0:0)
TG(14:0/15:0/28:0) + water => hydron + Fatty Acid + DG(14:0/28:0/0:0)
TG(14:0/16:0/27:0) + water => hydron + Fatty Acid + DG(14:0/16:0/0:0)
TG(14:0/18:0/25:0) + water => hydron + Fatty Acid + DG(14:0/18:0/0:0)
TG(15:0/15:0/27:0) + water => hydron + Fatty Acid + DG(15:0/27:0/0:0)
TG(15:0/16:0/26:0) + water => hydron + Fatty Acid + DG(15:0/26:0/0:0)
TG(15:0/18:0/24:0) + water => hydron + Fatty Acid + DG(15:0/24:0/0:0)
TG(15:0/20:0/22:0) + water => hydron + Fatty Acid + DG(15:0/22:0/0:0)
TG(16:0/16:0/25:0) + water => hydron + Fatty Acid + DG(16:0/25:0/0:0)

Pathways:
Triacylglycerol metabolism (PW002695); Triacylglycerol metabolism TG(10:0/10:0/10:0) (PW007514); Triacylglycerol metabolism TG(10:0/10:0/12:0) (PW007575); Triacylglycerol metabolism TG(10:0/10:0/14:0) (PW007576); Triacylglycerol metabolism TG(10:0/10:0/14:1(9Z)) (PW007578); Glycerolipid metabolism (ec00561)

Metabolites:
Palmitic acid; myristic acid; TG(16:0/16:0/16:0); Trimyristin; 1,3-Dipalmitin; hydron; water; TG(18:0/18:0/18:0); DG(16:0/16:0/0:0); TG(12:0/12:0/18:1(9Z)); TG(12:0/14:0/16:0); TG(12:0/14:0/16:1(9Z)); TG(12:0/14:1(9Z)/16:1(9Z)); TG(12:0/16:0/16:0); TG(12:0/16:0/16:1(9Z)); TG(12:0/16:0/18:1(9Z)); TG(12:0/16:1(9Z)/16:1(9Z)); TG(12:0/16:1(9Z)/18:1(9Z)); TG(14:0/16:0/16:0); TG(14:0/16:0/16:1(9Z)); TG(14:0/16:1(9Z)/16:1(9Z)); TG(16:0/16:0/18:0); DG(14:0/14:0/0:0); TG(10:0/10:0/10:0); TG(10:0/10:0/12:0); TG(10:0/10:0/14:0); TG(10:0/12:0/12:0); TG(10:0/10:0/14:1(9Z)); TG(10:0/10:0/16:0); TG(10:0/12:0/14:0); TG(12:0/12:0/12:0); TG(10:0/10:0/16:1(9Z)); TG(10:0/12:0/14:1(9Z)); TG(10:0/10:0/18:0); TG(10:0/12:0/16:0); TG(10:0/14:0/14:0); TG(12:0/12:0/14:0); TG(10:0/10:0/18:1(9Z)); TG(10:0/12:0/16:1(9Z)); TG(10:0/14:0/14:1(9Z)); TG(12:0/12:0/14:1(9Z)); TG(10:0/10:0/20:0); TG(10:0/12:0/18:0); TG(10:0/14:0/16:0); TG(10:0/15:0/15:0); TG(12:0/12:0/16:0); TG(12:0/14:0/14:0); TG(10:0/10:0/20:1(13Z)); TG(10:0/12:0/18:1(9Z)); TG(10:0/14:0/16:1(9Z)); TG(10:0/14:1(9Z)/16:0); TG(10:0/15:0/15:1(9Z)); TG(12:0/12:0/16:1(9Z)); TG(12:0/14:0/14:1(9Z)); TG(10:0/14:1(9Z)/16:1(9Z)); TG(10:0/15:1(9Z)/15:1(9Z)); TG(12:0/14:1(9Z)/14:1(9Z)); TG(10:0/10:0/22:0); TG(10:0/12:0/20:0); TG(10:0/14:0/18:0); TG(10:0/16:0/16:0); TG(12:0/12:0/18:0); TG(12:0/15:0/15:0); TG(10:0/10:0/22:1(13Z)); TG(10:0/12:0/20:1(13Z)); TG(10:0/14:0/18:1(9Z)); TG(10:0/14:1(9Z)/18:0); TG(10:0/16:0/16:1(9Z)); TG(12:0/14:1(9Z)/16:0); TG(12:0/15:0/15:1(9Z)); TG(14:0/14:0/14:1(9Z)); TG(10:0/14:1(9Z)/18:1(9Z)); TG(10:0/16:1(9Z)/16:1(9Z)); TG(12:0/15:1(9Z)/15:1(9Z)); TG(14:0/14:1(9Z)/14:1(9Z)); TG(14:1(9Z)/14:1(9Z)/14:1(9Z)); TG(10:0/15:0/18:0); TG(12:0/15:0/16:0); TG(14:0/14:0/15:0); TG(10:0/10:0/23:1(9Z)); TG(10:0/15:0/18:1(9Z)); TG(10:0/15:1(9Z)/18:0); TG(12:0/15:0/16:1(9Z)); TG(12:0/15:1(9Z)/16:0); TG(14:0/14:0/15:1(9Z)); TG(14:0/14:1(9Z)/15:0); TG(10:0/15:1(9Z)/18:1(9Z)); TG(12:0/15:1(9Z)/16:1(9Z)); TG(14:0/14:1(9Z)/15:1(9Z)); TG(14:1(9Z)/14:1(9Z)/15:0); TG(10:0/10:0/24:0); TG(10:0/12:0/22:0); TG(10:0/14:0/20:0); TG(10:0/16:0/18:0); TG(12:0/12:0/20:0); TG(12:0/14:0/18:0); TG(14:0/14:0/16:0); TG(14:0/15:0/15:0); TG(10:0/10:0/24:1(15Z)); TG(10:0/12:0/22:1(13Z)); TG(10:0/14:0/20:1(13Z)); TG(10:0/14:1(9Z)/20:0); TG(10:0/16:0/18:1(9Z)); TG(10:0/16:1(9Z)/18:0); TG(12:0/12:0/20:1(13Z)); TG(12:0/14:0/18:1(9Z)); TG(12:0/14:1(9Z)/18:0); TG(14:0/14:0/16:1(9Z)); TG(14:0/14:1(9Z)/16:0); TG(14:0/15:0/15:1(9Z)); TG(14:1(9Z)/15:0/15:0); TG(10:0/14:1(9Z)/20:1(13Z)); TG(10:0/16:1(9Z)/18:1(9Z)); TG(12:0/14:1(9Z)/18:1(9Z)); TG(14:0/14:1(9Z)/16:1(9Z)); TG(14:0/15:1(9Z)/15:1(9Z)); TG(14:1(9Z)/14:1(9Z)/16:0); TG(14:1(9Z)/15:0/15:1(9Z)); TG(10:0/10:0/25:0); TG(10:0/15:0/20:0); TG(12:0/15:0/18:0); TG(14:0/15:0/16:0); TG(15:0/15:0/15:0); TG(10:0/10:0/25:1(15Z)); TG(10:0/12:0/23:1(9Z)); TG(10:0/15:0/20:1(13Z)); TG(10:0/15:1(9Z)/20:0); TG(12:0/15:0/18:1(9Z)); TG(12:0/15:1(9Z)/18:0); TG(14:0/15:0/16:1(9Z)); TG(14:0/15:1(9Z)/16:0); TG(14:1(9Z)/15:0/16:0); TG(15:0/15:0/15:1(9Z)); TG(10:0/15:1(9Z)/20:1(13Z)); TG(12:0/15:1(9Z)/18:1(9Z)); TG(14:0/15:1(9Z)/16:1(9Z)); TG(14:1(9Z)/15:0/16:1(9Z)); TG(14:1(9Z)/15:1(9Z)/16:0); TG(15:0/15:1(9Z)/15:1(9Z)); TG(14:1(9Z)/15:1(9Z)/16:1(9Z)); TG(15:1(9Z)/15:1(9Z)/15:1(9Z)); TG(10:0/10:0/26:0); TG(10:0/12:0/24:0); TG(10:0/14:0/22:0); TG(10:0/16:0/20:0); TG(10:0/18:0/18:0); TG(12:0/12:0/22:0); TG(12:0/14:0/20:0); TG(12:0/16:0/18:0); TG(14:0/14:0/18:0); TG(15:0/15:0/16:0); TG(10:0/10:0/26:1(5Z)); TG(10:0/12:0/24:1(15Z)); TG(10:0/14:0/22:1(13Z)); TG(10:0/14:1(9Z)/22:0); TG(10:0/16:0/20:1(13Z)); TG(10:0/16:1(9Z)/20:0); TG(10:0/18:0/18:1(9Z)); TG(12:0/12:0/22:1(13Z)); TG(12:0/14:0/20:1(13Z)); TG(12:0/14:1(9Z)/20:0); TG(12:0/16:1(9Z)/18:0); TG(14:0/14:0/18:1(9Z)); TG(14:0/14:1(9Z)/18:0); TG(14:1(9Z)/16:0/16:0); TG(15:0/15:0/16:1(9Z)); TG(15:0/15:1(9Z)/16:0); TG(10:0/14:1(9Z)/22:1(13Z)); TG(10:0/16:1(9Z)/20:1(13Z)); TG(10:0/18:1(9Z)/18:1(9Z)); TG(12:0/14:1(9Z)/20:1(13Z)); TG(14:0/14:1(9Z)/18:1(9Z)); TG(14:1(9Z)/14:1(9Z)/18:0); TG(14:1(9Z)/16:0/16:1(9Z)); TG(15:0/15:1(9Z)/16:1(9Z)); TG(15:1(9Z)/15:1(9Z)/16:0); TG(10:0/10:0/27:0); TG(10:0/12:0/25:0); TG(10:0/15:0/22:0); TG(12:0/15:0/20:0); TG(14:0/15:0/18:0); TG(15:0/16:0/16:0); TG(10:0/10:0/28:0); TG(10:0/12:0/26:0); TG(10:0/14:0/24:0); TG(10:0/16:0/22:0); TG(10:0/18:0/20:0); TG(12:0/12:0/24:0); TG(12:0/14:0/22:0); TG(12:0/16:0/20:0); TG(12:0/18:0/18:0); TG(14:0/14:0/20:0); TG(14:0/16:0/18:0); TG(15:0/15:0/18:0); TG(10:0/10:0/29:0); TG(10:0/12:0/27:0); TG(10:0/14:0/25:0); TG(10:0/15:0/24:0); TG(12:0/12:0/25:0); TG(12:0/15:0/22:0); TG(14:0/15:0/20:0); TG(15:0/16:0/18:0); TG(10:0/10:0/30:0); TG(10:0/12:0/28:0); TG(10:0/14:0/26:0); TG(10:0/15:0/25:0); TG(10:0/16:0/24:0); TG(10:0/18:0/22:0); TG(10:0/20:0/20:0); TG(12:0/12:0/26:0); TG(12:0/14:0/24:0); TG(12:0/16:0/22:0); TG(12:0/18:0/20:0); TG(14:0/14:0/22:0); TG(14:0/16:0/20:0); TG(14:0/18:0/18:0); TG(15:0/15:0/20:0); TG(10:0/12:0/29:0); TG(10:0/14:0/27:0); TG(10:0/15:0/26:0); TG(10:0/16:0/25:0); TG(12:0/12:0/27:0); TG(12:0/14:0/25:0); TG(12:0/15:0/24:0); TG(14:0/15:0/22:0); TG(15:0/16:0/20:0); TG(15:0/18:0/18:0); TG(10:0/12:0/30:0); TG(10:0/14:0/28:0); TG(10:0/15:0/27:0); TG(10:0/16:0/26:0); TG(10:0/18:0/24:0); TG(10:0/20:0/22:0); TG(12:0/12:0/28:0); TG(12:0/14:0/26:0); TG(12:0/15:0/25:0); TG(12:0/16:0/24:0); TG(12:0/18:0/22:0); TG(12:0/20:0/20:0); TG(14:0/14:0/24:0); TG(14:0/16:0/22:0); TG(14:0/18:0/20:0); TG(15:0/15:0/22:0); TG(16:0/16:0/20:0); TG(16:0/18:0/18:0); TG(10:0/14:0/29:0); TG(10:0/15:0/28:0); TG(10:0/16:0/27:0); TG(10:0/18:0/25:0); TG(12:0/12:0/29:0); TG(12:0/14:0/27:0); TG(12:0/15:0/26:0); TG(12:0/16:0/25:0); TG(14:0/14:0/25:0); TG(14:0/15:0/24:0); TG(15:0/16:0/22:0); TG(15:0/18:0/20:0); TG(10:0/14:0/30:0); TG(10:0/15:0/29:0); TG(10:0/16:0/28:0); TG(10:0/18:0/26:0); TG(10:0/20:0/24:0); TG(10:0/22:0/22:0); TG(12:0/12:0/30:0); TG(12:0/14:0/28:0); TG(12:0/15:0/27:0); TG(12:0/16:0/26:0); TG(12:0/18:0/24:0); TG(12:0/20:0/22:0); TG(14:0/14:0/26:0); TG(14:0/15:0/25:0); TG(14:0/16:0/24:0); TG(14:0/18:0/22:0); TG(14:0/20:0/20:0); TG(15:0/15:0/24:0); TG(16:0/16:0/22:0); TG(16:0/18:0/20:0); TG(10:0/15:0/30:0); TG(10:0/16:0/29:0); TG(10:0/18:0/27:0); TG(10:0/20:0/25:0); TG(12:0/14:0/29:0); TG(12:0/15:0/28:0); TG(12:0/16:0/27:0); TG(12:0/18:0/25:0); TG(14:0/14:0/27:0); TG(14:0/15:0/26:0); TG(14:0/16:0/25:0); TG(15:0/15:0/25:0); TG(15:0/16:0/24:0); TG(15:0/18:0/22:0); TG(15:0/20:0/20:0); TG(10:0/16:0/30:0); TG(10:0/18:0/28:0); TG(10:0/20:0/26:0); TG(10:0/22:0/24:0); TG(12:0/14:0/30:0); TG(12:0/15:0/29:0); TG(12:0/16:0/28:0); TG(12:0/18:0/26:0); TG(12:0/20:0/24:0); TG(12:0/22:0/22:0); TG(14:0/14:0/28:0); TG(14:0/15:0/27:0); TG(14:0/16:0/26:0); TG(14:0/18:0/24:0); TG(14:0/20:0/22:0); TG(15:0/15:0/26:0); TG(15:0/16:0/25:0); TG(16:0/16:0/24:0); TG(16:0/18:0/22:0); TG(16:0/20:0/20:0); TG(18:0/18:0/20:0); TG(10:0/18:0/29:0); TG(10:0/20:0/27:0); TG(10:0/22:0/25:0); TG(12:0/15:0/30:0); TG(12:0/16:0/29:0); TG(12:0/18:0/27:0); TG(12:0/20:0/25:0); TG(14:0/14:0/29:0); TG(14:0/15:0/28:0); TG(14:0/16:0/27:0); TG(14:0/18:0/25:0); TG(15:0/15:0/27:0); TG(15:0/16:0/26:0); TG(15:0/18:0/24:0); TG(15:0/20:0/22:0); TG(16:0/16:0/25:0)

Gene Ontology:
Component: cell part; membrane part; intrinsic to membrane; intrinsic to organelle membrane; intrinsic to endoplasmic reticulum membrane
Function: hydrolase activity; hydrolase activity, acting on ester bonds; catalytic activity
Process: metabolic process; GPI anchor metabolic process; establishment of localization; transport; organophosphate metabolic process; phospholipid metabolic process; glycerophospholipid metabolic process; phosphoinositide metabolic process; protein transport; intracellular protein transport

References:
PMID 9544243, PMID 8789263, PMID 9169867